NOTCH4
Organism: Homo sapiens
Identifier: Q99466
Protein name: Neurogenic locus notch homolog protein 4

Regulation collected from pathway and interaction resources:
- DLL4 (Delta-like protein 4) activates NOTCH4 [CellCall, CellChatDB, CellPhoneDB, CellTalkDB, Cui2007, DLRP, EMBRACE, Fantom5, HPMR, HPRD, ICELLNET, KEGG-MEDICUS, NetPath, Ramilowski2015, SPIKE, SignaLink3, UniProt, Wang, connectomeDB2020, iTALK; PMID 1621980212814940, 22353464, 16219802, 12814948, 16921404, 13, 10837027, 18988627, 23331499]
- JAG1 (Protein jagged-1) activates (majority of sources) or inhibits NOTCH4 [ACSN, CellCall, CellChatDB, CellPhoneDB, CellTalkDB, DLRP, EMBRACE, ICELLNET, KEGG-MEDICUS, Ramilowski2015, STRING, UniProt, Wang, connectomeDB2020, iTALK; PMID 22330899, 22363130, 22353464, 24563863, 29910816, 16921404]
- ADAM10 (Disintegrin and metalloproteinase domain-containing protein 10) activates NOTCH4 [ACSN, Wang; PMID 19601831, 19704010, 19726682]
- ADAM17 (Disintegrin and metalloproteinase domain-containing protein 17) activates NOTCH4 [ACSN, KEGG-MEDICUS, Wang; PMID 19601831, 19704010, 19726682]
- DLL1 (Delta-like protein 1) activates NOTCH4 [CellCall, CellChatDB, CellPhoneDB, CellTalkDB, DLRP, EMBRACE, ICELLNET, KEGG-MEDICUS, UniProt, Wang, connectomeDB2020, iTALK; PMID 22353464, 29910816, 16921404]
- DLL3 (Delta-like protein 3) activates NOTCH4 [CellCall, CellChatDB, CellPhoneDB, CellTalkDB, DLRP, EMBRACE, ICELLNET, KEGG-MEDICUS, LRdb, Wang, connectomeDB2020, iTALK; PMID 22353464, 29910816, 16921404]
- JAG2 (Protein jagged-2) activates (majority of sources) or inhibits NOTCH4 [CellCall, CellChatDB, CellPhoneDB, CellTalkDB, DLRP, EMBRACE, ICELLNET, KEGG-MEDICUS, UniProt, Wang, connectomeDB2020, iTALK; PMID 22353464, 29910816, 16921404]
- FBXW7 (F-box/WD repeat-containing protein 7) inhibits NOTCH4 [HPRD, NetPath, SIGNOR, SPIKE, Wang; PMID 11585921, 15592418]
- LTC4S (Leukotriene C4 synthase) activates NOTCH4 [SignaLink3; PMID 11101851, 23331499]
- MAML1 (Mastermind-like protein 1) activates NOTCH4 [CancerCellMap, Cui2007, HINT, HPRD, NetPath, SIGNOR, SPIKE, Wang; PMID 11101851, 11585921]
- MAML2 (Mastermind-like protein 2) activates NOTCH4 [Cui2007, HPRD, NetPath, SPIKE, SignaLink3, Wang; PMID 12370315, 23331499]
- MAML3 (Mastermind-like protein 3) activates NOTCH4 [CancerCellMap, Cui2007, HPRD, NetPath, SIGNOR, SPIKE, SignaLink3, Wang; PMID 12370315, 23331499]
- NOTCH1 (Neurogenic locus notch homolog protein 1) activates NOTCH4 [ACSN, Wang; PMID 22330899, 22363130]
- APH1A+NCSTN+PSEN1+PSENEN complex activates NOTCH4 [SIGNOR; PMID 25610395]
- DLK1 (Protein delta homolog 1) acts on NOTCH4 [CellChatDB, CellPhoneDB, DLRP, ICELLNET, LRdb, connectomeDB2020, iTALK; PMID 22353464]
- ELOC (Elongin-C) inhibits NOTCH4 [Lit-BM-17, SIGNOR; PMID 22001063]
- HLA-C (HLA class I histocompatibility antigen, C alpha chain) acts on NOTCH4 [CellTalkDB, Fantom5, STRING, iTALK; PMID 32196115]
- MDM2 (E3 ubiquitin-protein ligase Mdm2) inhibits NOTCH4 [SIGNOR; PMID 21402876]
- PSEN1 (Presenilin-1) activates NOTCH4 [CellTalkDB, Cellinker, EMBRACE, Fantom5, HPRD, NetPath, Ramilowski2015, SPIKE, Wang, connectomeDB2020, iTALK; PMID 11518718]
- PSEN2 (Presenilin-2) activates NOTCH4 [Cui2007, HPRD, NetPath, SPIKE, Wang; PMID 11518718]
- THBS2 (Thrombospondin-2) acts on NOTCH4 [CellTalkDB, EMBRACE, Fantom5, STRING, iTALK; PMID 32196115]
- Signalling regulators without a cited paper, each activates NOTCH4: APH1A, FURIN, LFNG, NCSTN, PSENEN, RFNG [Wang]; KAT5, SKP1 [Cui2007, Wang]; NFX1+PSEN1 [KEGG-MEDICUS]
- Signalling regulators without a cited paper, each inhibits NOTCH4: DVL1, DVL2, DVL3, NUMB, NUMBL [Wang]
- Signalling regulators without a cited paper, each activates (majority of sources) or inhibits NOTCH4: MFNG [KEGG-MEDICUS, Wang]
- FOSB+JUN complex induces transcription of NOTCH4 [ExTRI, NTNU.Curated; PMID 17220278, 21679465, 23917222]
- FOSB+JUNB complex induces transcription of NOTCH4 [ExTRI, NTNU.Curated; PMID 17220278, 21679465, 23917222]
- FOSB+JUND complex induces transcription of NOTCH4 [ExTRI, NTNU.Curated; PMID 17220278, 21679465, 23917222]
- FOSL1+JUN complex induces transcription of NOTCH4 [ExTRI, NTNU.Curated; PMID 17220278, 21679465, 23917222]
- FOSL1+JUNB complex induces transcription of NOTCH4 [ExTRI, NTNU.Curated; PMID 17220278, 21679465, 23917222]
- FOSL1+JUND complex induces transcription of NOTCH4 [ExTRI, NTNU.Curated; PMID 17220278, 21679465, 23917222]
- FOSL2+JUN complex induces transcription of NOTCH4 [ExTRI, NTNU.Curated; PMID 17220278, 21679465, 23917222]
- FOSL2+JUNB complex induces transcription of NOTCH4 [ExTRI, NTNU.Curated; PMID 17220278, 21679465, 23917222]
- FOSL2+JUND complex induces transcription of NOTCH4 [ExTRI, NTNU.Curated; PMID 17220278, 21679465, 23917222]
- FOS+JUN complex induces transcription of NOTCH4 [ExTRI, NTNU.Curated; PMID 17220278, 21679465, 23917222]
- FOS+JUNB complex induces transcription of NOTCH4 [ExTRI, NTNU.Curated; PMID 17220278, 21679465, 23917222]
- FOS+JUND complex induces transcription of NOTCH4 [ExTRI, NTNU.Curated; PMID 17220278, 21679465, 23917222]
- JUN complex induces transcription of NOTCH4 [ExTRI, NTNU.Curated; PMID 17220278, 21679465, 23917222]
- JUN (Transcription factor Jun) induces transcription of NOTCH4 [ExTRI, NTNU.Curated; PMID 17220278, 21679465, 23917222]
- JUNB complex induces transcription of NOTCH4 [ExTRI, NTNU.Curated; PMID 17220278, 21679465, 23917222]
- JUNB+JUND complex induces transcription of NOTCH4 [ExTRI, NTNU.Curated; PMID 17220278, 21679465, 23917222]
- JUND complex induces transcription of NOTCH4 [ExTRI, NTNU.Curated; PMID 17220278, 21679465, 23917222]
- JUN+JUNB complex induces transcription of NOTCH4 [ExTRI, NTNU.Curated; PMID 17220278, 21679465, 23917222]
- JUN+JUND complex induces transcription of NOTCH4 [ExTRI, NTNU.Curated; PMID 17220278, 21679465, 23917222]
- ETV4 (ETS translocation variant 4) induces transcription of NOTCH4 [ExTRI, NTNU.Curated; PMID 21679465]
- MYC (Myc proto-oncogene protein) induces transcription of NOTCH4 [DoRothEA-A, HTRI, HTRIdb, RegNetwork, TRED, DoRothEA confidence A; PMID 12695333]
- NR3C1 (Glucocorticoid receptor) induces transcription of NOTCH4 [ExTRI, NTNU.Curated; PMID 17220278]
- PPARG (Peroxisome proliferator-activated receptor gamma) induces transcription of NOTCH4 [ARACNe-GTEx, TRRUST, DoRothEA confidence D; PMID 20436223]
- hsa-miR-181c targets the mRNA of NOTCH4 [miRTarBase, miRecords; PMID 20080834]
- hsa-miR-34c-5p targets the mRNA of NOTCH4 [miRTarBase; PMID 22074923]
- hsa-miR-7-5p targets the mRNA of NOTCH4 [miRTarBase; PMID 33118329]
- Small molecules without a cited paper, each acts on NOTCH4: 121513889 [CancerDrugsDB]
- Binding partners, no direction known: NOTCH4 [HPRD, NetPath; PMID 12814948, 11518718, 11585921, 12370315]; SMAD2 [HPRD, InnateDB; PMID 16007227]; SMAD3 [HPRD, InnateDB; PMID 16007227]; SMAD4 [HPRD, InnateDB; PMID 16007227]

Intercellular roles and location: adhesion, cell adhesion, cell surface, cell surface ligand, extracellular, intracellular, plasma membrane, plasma membrane transmembrane, receptor, transmembrane
NetPath pathways: Notch
SignaLink pathways: Notch